MNXR103650: RE2318

Reaction: 17beta-Estradiol-2,3-quinone (MNXM150261) + glutathione (MNXM490899) = 2-hydroxy-17beta-estradiol-1-S-glutathione (MNXM163147)
Mass and charge balanced.
Compounds:
- 17beta-Estradiol-2,3-quinone (MNXM150261; chebi:174034), C18H22O3, charge 0, SMILES C[C@]12CC[C@H]3C4=CC(=O)C(=O)C=C4CC[C@@H]3[C@H]1CC[C@@H]2O
- glutathione (MNXM490899; chebi:57925), C10H16N3O6S, charge -1, SMILES [NH3+][C@@H](CCC(=O)N[C@@H](CS)C(=O)NCC(=O)[O-])C(=O)[O-]
- 2-hydroxy-17beta-estradiol-1-S-glutathione (MNXM163147; biggM:CE5241), C28H38N3O9S, charge -1, SMILES C[C@]12CCC3C4=C(C=C(O)C(O)=C4SCC(NC(=O)CC[C@H]([NH3+])C(=O)[O-])C(=O)NCC(=O)[O-])CCC3C1CC[C@@H]2O

The same reaction in each source database:
- BiGG RE2318C (RE2318): 2-hydroxy-17beta-estradiol-1-S-glutathione = Reduced glutathione + 17beta-estradiol-2,3-quinone
- BiGG RE2318M (RE2318): 2-hydroxy-17beta-estradiol-1-S-glutathione = Reduced glutathione + 17beta-estradiol-2,3-quinone
- BiGG RE2318R (RE2318): 2-hydroxy-17beta-estradiol-1-S-glutathione = Reduced glutathione + 17beta-estradiol-2,3-quinone
- BiGG RE2318X (RE2318): 2-hydroxy-17beta-estradiol-1-S-glutathione = 17beta-estradiol-2,3-quinone + Reduced glutathione
